TANK: innate immunity interactions
Curated in InnateDB. Organism: Homo sapiens.

- PLK1 physically associates with TANK (physical association). coimmunoprecipitation, epithelial cell, embryonic kidney cell line, PMID 21988832